# ELOVL7, ELOVL fatty acid elongase 7 (Macaca mulatta)

Lipid-related gene in the LIPID MAPS Proteome Database (LMP014055). Gene ID 709866.

Alternate names: elongation of very long chain fatty acids protein 7; ELOVL family member 7, elongation of long chain fatty acids;
Map Location: chromosome:6